Ortholog: F-box protein 48
KEGG ortholog K27313
Symbol: FBXO48

## Functional classification
KEGG Orthology (KO) > Brite Hierarchies > Protein families: genetic information processing > Ubiquitin system
Ubiquitin system > Ubiquitin ligases (E3) > Multi subunit type E3 > SCF complex > Target recognizing subunit (F-box)

## Genes in model organisms
Homo sapiens (human): FBXO48
Mus musculus (house mouse): Fbxo48
Rattus norvegicus (rat): Fbxo48
Danio rerio (zebrafish): fbxo48

## References
Xiu X et al. Genetic analysis of the FBXO48 gene in Chinese Han patients with Parkinson disease. Neurosci Lett 541:224-6 (2013) PMID:23485738
